OR1L4 (olfactory receptor, family 1, subfamily L, member 4)
Signalling relations curated in SPIKE. Organism: Homo sapiens.

Member of: Olfactory receptors-F1 (family)